urea degradation I

Organisms with evidence: Chlamydomonas reinhardtii
Source: PlantCyc 17.0

Reactions in order:
1. CO2 + H2O + urea + ATP => 2 H+ + ADP + phosphate + urea-1-carboxylate (EC 6.3.4.6; UREA-CARBOXYLASE-RXN)
   no enzyme is linked to this step in the database
2. urea-1-carboxylate + H2O => 2 carbamate + H+ (RXN-20065)
   no enzyme is linked to this step in the database
3. carbamate + 2 H+ => CO2 + ammonium (EC 4.2.1.104; RXN0-5222; spontaneous)

Identifier: PWY-5703
Pathway class: Urea Degradation
References: PMID 15090492, 4571226, 5568176

Summary:
Summary from MetaCyc: Many organisms possess enzymes for the transformation of urea into ammonia and CO2. This conversion can occur in two distinct routes, catalyzed by the enzymes urease and urea carboxylase, respectively. Urease catalyzes the ATP independent cleavage of the amide bonds of urea, forming ammonia and CO2 in a single step. Ureases have been described in plants, fungi, and bacteria (see urea degradation II). urea carboxylase (also known as urea amidolyase) enzymes have been known for quite a while in yeast and algae [PMID 5679987, 6753831, 4556303], and more recently were found in bacteria [PMID 15090492]. All of these organisms lack a urease. Urea amidolyase catalyzes the ATP-dependent hydrolysis of urea to ammonia and carbonic acid with urea-1-carboxylate (allophanate) as an intermediate. The overall reaction consists of two independent enzymatic reactions [PMID 4571226] - the carboxylation of urea, followed by hydrolysis of urea-1-carboxylate to ammonia and CO2. While in yeast both activities are performed by a single polypeptide [PMID 1802034, 6105114, 6124544], in algae they are catalyzed by two separate enzymes, urea carboxylase and allophanate hydrolase [PMID 5568176].
